Organism: Yersinia pestis bv. Antiqua (strain Angola)

Member: N-acetylmuramic acid 6-phosphate etherase, gene murQ (YpAngola_A3619), UniProt A9R410, EC 4.2.1.126
  N-acetyl-D-muramate 6-phosphate + H2O = N-acetyl-D-glucosamine 6-phosphate + (R)-lactate [RHEA:26410]
  Evidence for the pathway: by sequence model

Pathway: N-acetylmuramate degradation (amino-sugar metabolism) in Yersinia pestis bv. Antiqua (strain Angola).
